A KEGG ortholog group

[Diseases]
Congenital bilateral absence of vas deferens (H01033)

[Functional classification]
KEGG Orthology (KO) > Brite Hierarchies > Protein families: metabolism > Peptidases and inhibitors
KEGG Orthology (KO) > Brite Hierarchies > Protein families: signaling and cellular processes > G protein-coupled receptors
Peptidases and inhibitors > Mixed peptidases > Family P2
G protein-coupled receptors > Adhesion receptor family > Others

The ortholog described above: adhesion G-protein coupled receptor G2
KEGG ortholog K08451
Symbol: ADGRG2, GPR64

[Genes in model organisms]
Homo sapiens (human): ADGRG2
Mus musculus (house mouse): Adgrg2
Rattus norvegicus (rat): Adgrg2
Danio rerio (zebrafish): 101883602, adgrg11

[References]
Obermann H et al. HE6, a two-subunit heptahelical receptor associated with apical membranes of efferent and epididymal duct epithelia. Mol Reprod Dev 64:13-26 (2003) doi:10.1002/mrd.10220
